Pathway figure: Mammalian cells employ two principal DNA double-strand break (DSB) repair pathways
Paper: Targeting ATM-deficient CLL through interference with DNA repair pathways. Gero Knittel, et al. Front Genet. 2015;6:207. PMC4461826, F1
Text mining of the figure suggests these Homo sapiens genes: BRCA1, BLM, ATM, LIG4, XRCC4, PALB2, RAD51, ATR

Caption: Mammalian cells employ two principal DNA double-strand break (DSB) repair pathways. (A) Schematic representation of the error-free homologous recombination (HR) pathway. DSB resection (1), RPA coating (2), RAD51 coating (3), strand invasion (4), and DSB repair are illustrated (5). (B) Schematic representation of non-homologous end joining (NHEJ). Ku70/Ku80 binding (1), DNA-PK holo-enzyme assembly and recruitment of additional NHEJ factors, such as LIG4 and XRCC4 (2), as well as DSB religation (3) are illustrated. (C) Proposed targeting of HR-defective human cancer through DNA-PKcs inhibition is outlined (for details please refer to the main text).
